HMGCS1 (3-hydroxy-3-methylglutaryl-CoA synthase 1 (soluble))
Signalling relations curated in SPIKE. Organism: Homo sapiens.

Interacts with: IKBKE (Y2H) [PMID 17145710, 17353931]